Data on one enzyme class from the literature (BRENDA)
Reaction: UDP-glucose + salicyl alcohol = UDP + Salicin

Mizukami, H.; Terao, T.; Ohashi, H. Partial purification and characterization of UDP-glucose:salicyl alcohol glucosyltransferase from Gardenia jasminoides cell cultures (1985), Planta Med., 1985, 104-107.
Organisms: Gardenia jasminoides, Gardenia jasminoides Ellis
Natural substrates and products: UDPglucose + salicyl alcohol -> UDP + salicin [Gardenia jasminoides, Gardenia jasminoides Ellis]
Inhibitors (-): Cu2+ (2 mM, 80% inhibition) [Gardenia jasminoides]; Mn2+ (2 mM, 20% inhibition) [Gardenia jasminoides]; N-ethylmaleimide (10 mM, 35% inhibition) [Gardenia jasminoides]; p-chloromercuribenzoate (10 mM, 25% inhibition) [Gardenia jasminoides]; Zn2+ (2 mM, 60% inhibition) [Gardenia jasminoides]
KM: 0.031 mM for UDPglucose [Gardenia jasminoides]; 0.11 mM for salicyl alcohol [Gardenia jasminoides]
Specific activity: 0.165 µmol/min/mg [Gardenia jasminoides]
Source tissue: leaf (cell culture) [Gardenia jasminoides]
Molecular weight: 51000 Da (gel filtration) [Gardenia jasminoides]
pH optimum: 9-9.5 [Gardenia jasminoides]
pH range: 6-10.5 (45% of maximal activity at pH 6.0, 10% of maximal activity at pH 10.5) [Gardenia jasminoides]
Temperature optimum: 37 °C (assay at) [Gardenia jasminoides]
pH stability: 7-9 (stable) [Gardenia jasminoides]
Thermal stability: 50 °C (5 min, 10% remaining activity) [Gardenia jasminoides]
Storage: 4°C, 2 weeks, 40% loss of activity, or -20°C, 2 weeks, 40% loss of activity [Gardenia jasminoides]
Purification: partial [Gardenia jasminoides]

Terao, T.; Ohashi, H.; Mizukami, H. Position-specific glucosylation of salicyl alcohol with an enzyme preparation from Gardenia jasminoides cultured cells (1984), Plant Sci. Lett., 33, 47-52.
Organisms: Gardenia jasminoides
Natural substrates and products: UDPglucose + salicyl alcohol -> UDP + salicin
KM: 0.53 mM for salicyl alcohol; 0.64 mM for UDPglucose
Source tissue: leaf (cell culture)
pH optimum: 9
pH range: 7.5-10.2 (half maximal activity at pH 7.5 and 10.2)
Temperature optimum: 30 °C (assay at); 50 °C
Temperature range: 30-55 °C (20% of maximal activity at 30°C, 35% of maximal activity at 55°C)
Storage: -20°C, 3 weeks, 50% loss of activity
Purification: partial

Enzyme: EC 2.4.1.172: salicyl-alcohol beta-D-glucosyltransferase.
Class: Transferases > Glycosyltransferases > Hexosyltransferases
Synonyms: glucosyltransferase, uridine diphosphoglucose-salicyl alcohol 2-, UDPglucose:salicyl alcohol phenyl-glucosyltransferase
MetaCyc pathways: salicin biosynthesis
Mizukami 1985, Protein: Ellis [Gardenia jasminoides, Gardenia jasminoides Ellis]